Mitochondrial distribution and morphology protein 35 (MDM35, YKL053C-A, UniProt O60200)

Organism: Saccharomyces cerevisiae S288C
General function: protein targeting to mitochondrion
Specific function: Involved in mitochondrial distribution and morphology. Mediates the import of UPS1, UPS2 and UPS3, 3 atypical mitochondrial intermembrane space (IMS) proteins lacking the two major IMS-targeting signals, into the intermembrane space. The UPS1:MDM35 complex mediates the transfer of phosphatidic acid (PA) between liposomes and probably functions as a PA transporter across the mitochondrion intermembrane space (PubMed:26071602, PubMed:26071601, PubMed:26235513). Phosphatidic acid import is required for cardiolipin (CL) synthesis in the mitochondrial inner membrane (PubMed:26071602).

Gene Ontology
Function: mitochondrial intermembrane space; nucleus; lipid transport; mitochondrial respiratory chain complex assembly; mitochondrion organization; protein targeting to mitochondrion